LldR - Comamonadaceae
Comamonadaceae, RegPrecise 3

Biological process: Lactate utilization
Effector: L-lactate
Regulator family: GntR/Others
Regulator type: Transcription factor
Regulation mode: repressor
Genomes: Rhodoferax ferrireducens DSM 15236 (4 genes); Delftia acidovorans SPH-1 (4 genes); Comamonas testosteroni KF-1 (3 genes)
Most common sites: TATTGGTATTACCAATT, AATTGGTCTTACCAATT, AATTGGTCTGACCAATA, AATTGGTTGGACCAATT, AATTGGTATTACCAATT, TATTGGTAATACCAATT

Regulated gene orthologs, most conserved first:
- lldR (Lactate-responsive regulator LldR in Enterobacteria, GntR family): 3 of 3 genomes (Rfer_0202, Daci_3345, CtesDRAFT_4929)
- lldP (L-lactate permease): 2 of 3 genomes (Daci_3344, CtesDRAFT_4930)
- lldD (L-lactate dehydrogenase (EC 1.1.2.3)): 2 of 3 genomes (Daci_3346, CtesDRAFT_4928)
- lldE (L-lactate dehydrogenase, Fe-S oxidoreductase subunit LldE): 1 of 3 genomes (Rfer_0201)
- lldG (L-lactate dehydrogenase, subunit LldG): 1 of 3 genomes (Rfer_0200)
- lldF (L-lactate dehydrogenase, iron-sulfur cluster-binding subunit LldF): 1 of 3 genomes (Rfer_0199)
- dld (D-lactate dehydrogenase): 1 of 3 genomes (Daci_3347)
